Deferoxamine
Gallus gallus, Comparative Toxicogenomics Database, MeSH D003676

Deferoxamine results in increased expression of mRNA:
- ALAS1 (PMID 9222176)

Interactions in context:
- Deferoxamine inhibits the reaction [Arsenic results in decreased expression of GPX4 protein] (PMID 37201840)
- Deferoxamine inhibits the reaction [Arsenic results in increased expression of PTGS2 protein] (PMID 37201840)

Effects on cell and tissue processes:
- Deferoxamine inhibits the reaction [[Arsenic affects cellular iron ion homeostasis] which results in increased abundance of Iron], in Liver, Cell Line, Tumor, Intracellular Space (PMID 37201840)
- Deferoxamine inhibits the reaction [Arsenic results in decreased cellular metabolic process], in Liver, Cell Line, Tumor (PMID 37201840)
- Deferoxamine inhibits the reaction [[Arsenic results in increased lipid oxidation] which results in increased abundance of Malondialdehyde], in Liver, Cell Line, Tumor (PMID 37201840)
- Deferoxamine inhibits the reaction [[Aminolevulinic Acid results in increased porphyrin-containing compound biosynthetic process] which results in increased abundance of Coproporphyrins], in Embryo, Nonmammalian, Hepatocytes, Cells, Cultured (PMID 6525176)
- Deferoxamine inhibits the reaction [[Aminolevulinic Acid results in increased porphyrin-containing compound biosynthetic process] which results in increased abundance of Uroporphyrins], in Embryo, Nonmammalian, Hepatocytes, Cells, Cultured (PMID 6525176)
- Deferoxamine inhibits the reaction [[Chlorodiphenyl (54% Chlorine) results in increased porphyrin-containing compound biosynthetic process] which results in increased abundance of heptacarboxylic porphyrin], in Embryo, Nonmammalian, Hepatocytes, Cells, Cultured (PMID 6525176)
- Deferoxamine inhibits the reaction [[Chlorodiphenyl (54% Chlorine) results in increased porphyrin-containing compound biosynthetic process] which results in increased abundance of Uroporphyrins], in Embryo, Nonmammalian, Hepatocytes, Cells, Cultured (PMID 6525176)
- Deferoxamine promotes the reaction [[Aminolevulinic Acid results in increased porphyrin-containing compound biosynthetic process] which results in increased abundance of Protoporphyrins], in Embryo, Nonmammalian, Hepatocytes, Cells, Cultured (PMID 6525176)
- Deferoxamine results in increased porphyrin-containing compound biosynthetic process, in Embryo, Nonmammalian, Hepatocytes, Cells, Cultured (PMID 6525176)
- [Deferoxamine results in increased porphyrin-containing compound biosynthetic process] which results in increased abundance of Coproporphyrins, in Embryo, Nonmammalian, Hepatocytes, Cells, Cultured (PMID 6525176)
- [Deferoxamine results in increased porphyrin-containing compound biosynthetic process] which results in increased abundance of Protoporphyrins, in Embryo, Nonmammalian, Hepatocytes, Cells, Cultured (PMID 6525176)
- [Deferoxamine results in increased porphyrin-containing compound biosynthetic process] which results in increased abundance of Uroporphyrins, in Embryo, Nonmammalian, Hepatocytes, Cells, Cultured (PMID 6525176)
